Pathway figure: Fatty acid biosynthesis and TAG assembly pathway reconstruction
Paper: Proteomic and Low-Polar Metabolite Profiling Reveal Unique Dynamics in Fatty Acid Metabolism during Flower and Berry Development of Table Grapes. Patricio Olmedo, et al. Int J Mol Sci. 2023 Oct;24(20). PMC10607693, F5
Possible Homo sapiens genes, matched automatically to the figure's text: GPAT3, GPAT4, DGAT1, DGAT2, ACCS, GPAT2, OAS1, FAS

Caption: Fatty acid biosynthesis and TAG assembly pathway reconstruction. The map shows proteins (uppercase) and metabolites (lowercase) involved in the metabolic pathway at flower stages (A) and at fruit stages (B). Relative abundance of proteins was averaged over three biological replicates (n = 3). ACC, acetyl-CoA carboxylase; MAT, malonyl-CoA ACP transacylase; OAS, 3-oxoacyl-ACP synthase; KAS, ketoacyl-ACP synthase; OAR, 3-oxoacyl-ACP reductase; KAR, ketoacyl-ACP reductase; HAD, hydroxyacyl-ACP dehydrase; EAR, enoyl-ACP reductase; SAD, stearoyl-ACP desaturase; FAS, fatty acid synthase; FAT, acyl-ACP thioesterase; FAD, fatty acid desaturase; LACS, long-chain acyl-CoA synthetase; GK, glycerol kinase; GPAT, glycerol-3-phosphate acyltransferase; AGPAT, acyl-glycerol-3-phosphate acyltransferase; PAP, phosphatidic acid phosphatase; DGAT, diacylglycerol acyltransferase; PDAT, phospholipid:diacylglycerol acyltransferase; MAGL, monoacylglycerol lipase; LPAP, phosphatidate phosphatase; DGK, diacylglycerol kinase; TAGL, triacylglycerol lipase.
